# SOS2
Type: protein
Organism: Homo sapiens
Identifier: Q07890
Protein name: Son of sevenless homolog 2

Targets:
1. SOS2 up-regulates HRAS as a guanine nucleotide exchange factor. PMID 21779497
2. SOS2 up-regulates KRAS as a guanine nucleotide exchange factor. PMID 21779497